# CAZyme families acting on cellulose;beta-mannan

Family to substrate map curated by dbCAN from CAZy.

CBM16: Carbohydrate-binding module 16. Binding to cellulose and glucomannan demonstrated [B. Bae et al (2008) J Biol Chem. 283:12415-25 (PMID: 18025086)]; acts on cellulose and glucomannan